EC 5.3.3.5: cholestenol DELTA-isomerase (BRENDA) (part 2 of 2)
Reaction: 5alpha-Cholest-7-en-3beta-ol = 5alpha-cholest-8-en-3beta-ol

Krojer, M.; Mueller, C.; Bracher, F. Steroidomimetic aminomethyl spiroacetals as novel inhibitors of the enzyme DELTA8,7-sterol isomerase in cholesterol biosynthesis (2014), Arch. Pharm., 347, 108-122.
Organisms: Homo sapiens
Natural substrates and products: zymosterol -> cholesta-7,24-dienol
Inhibitors (-): (1'R,3a'R,7a'R,1''R)-5-(N-benzylpiperidin-4-yl)-aminomethyl-7a'-methyl-1'-(1,5-dimethylhexyl)-5-nitrospiro[1,3-dioxane-2,4'-octahydroindene]; (1'R,3a'R,7a'R,1''R)-5-(N-benzylpiperidin-4-yl)-N-methylaminomethyl-7a'-methyl-1'-(1,5-dimethylhexyl)-5-nitrospiro[1,3-dioxane-2,4'-octahydroindene]; (1'R,3a'R,7a'R,1''R)-7a'-methyl-1'-(1,5-dimethylhexyl)-5-nitro-5-[[2-(pyrrolidin-1yl)ethyl]aminomethyl]spiro[1,3-dioxane-2,4'-octahydroindene]; (1'R,3a'R,7a'R,1''R)-7a'-methyl-5-[N-(N,N-dimethylaminoeth-2-yl-aminomethyl)-1'-(1,5-dimethylhexyl)-5-nitrospiro[1,3-dioxane-2,4'-octahydroindene]]; 1',2',3',4'-tetrahydro-5-(N-benzylpiperidin-4-yl)-aminomethyl-5-nitro-6'-(4-methylpentyloxy)-spiro[1,3-dioxane-2,1'-naphthaline]; 1',2',3',4'-tetrahydro-5-(N-benzylpiperidin-4-yl)-aminomethyl-6'-methoxy-5-nitrospiro[1,3-dioxane-2,1'-naphthaline]
IC50: 0.0017 mM for (1'R,3a'R,7a'R,1''R)-5-(N-benzylpiperidin-4-yl)-aminomethyl-7a'-methyl-1'-(1,5-dimethylhexyl)-5-nitrospiro[1,3-dioxane-2,4'-octahydroindene] (pH and temperature not specified in the publication); 0.0045 mM for 1',2',3',4'-tetrahydro-5-(N-benzylpiperidin-4-yl)-aminomethyl-5-nitro-6'-(4-methylpentyloxy)-spiro[1,3-dioxane-2,1'-naphthaline] (pH and temperature not specified in the publication); 0.0047 mM for (1'R,3a'R,7a'R,1''R)-5-(N-benzylpiperidin-4-yl)-N-methylaminomethyl-7a'-methyl-1'-(1,5-dimethylhexyl)-5-nitrospiro[1,3-dioxane-2,4'-octahydroindene] (pH and temperature not specified in the publication)
Names used: 3beta-hydroxysteroid DELTA8,7-sterol isomerase; DELTA8,7-isomerase; DELTA8,7-sterol isomerase; EBP; emopamil-binding protein

Koenig, M.; Mueller, C.; Bracher, F. Stereoselective synthesis of a new class of potent and selective inhibitors of human DELTA8,7-sterol isomerase (2013), Bioorg. Med. Chem., 21, 1925-1943.
Organisms: Homo sapiens, Saccharomyces cerevisiae, Yarrowia lipolytica, [Candida] glabrata
Natural substrates and products: zymostenol -> lathosterol [Homo sapiens, Saccharomyces cerevisiae, Yarrowia lipolytica, [Candida] glabrata]; zymosterol -> cholesta-7,24-dienol (primary substrate) [Homo sapiens, Saccharomyces cerevisiae, Yarrowia lipolytica, [Candida] glabrata]
Inhibitors (-): (1R,3aR,4R,5S,7aR)-3a,7a-dimethyl-1-(6-methylheptan-2-yl)-5-(pent-4-en-1-ylamino)octahydro-1H-inden-4-ol [[Candida] glabrata, Homo sapiens, Saccharomyces cerevisiae, Yarrowia lipolytica]; (1R,3aR,4R,5S,7aR)-3a,7a-dimethyl-1-(6-methylheptan-2-yl)-5-[methyl(pent-4-en-1-yl)amino]octahydro-1H-inden-4-ol [[Candida] glabrata, Homo sapiens, Saccharomyces cerevisiae, Yarrowia lipolytica]; (1R,3aR,4R,5S,7aR)-5-(benzylamino)-3a,7a-dimethyl-1-(6-methylheptan-2-yl)octahydro-1H-inden-4-ol [[Candida] glabrata, Homo sapiens, Saccharomyces cerevisiae, Yarrowia lipolytica]; (1R,3aR,4R,5S,7aR)-5-(dibenzylamino)-3a,7a-dimethyl-1-(6-methylheptan-2-yl)octahydro-1H-inden-4-ol [[Candida] glabrata, Homo sapiens, Saccharomyces cerevisiae, Yarrowia lipolytica]; (1R,3aR,4R,5S,7aR)-5-amino-3a,7a-dimethyl-1-(6-methylheptan-2-yl)octahydro-1H-inden-4-ol [[Candida] glabrata, Homo sapiens, Saccharomyces cerevisiae, Yarrowia lipolytica]; (1R,3aR,4R,5S,7aR)-5-[benzyl(methyl)amino]-3a,7a-dimethyl-1-(6-methylheptan-2-yl)octahydro-1H-inden-4-ol [[Candida] glabrata, Homo sapiens, Saccharomyces cerevisiae, Yarrowia lipolytica]; (1R,3aR,4R,5S,7aR)-5-[benzyl(pent-4-en-1-yl)amino]-3a,7a-dimethyl-1-(6-methylheptan-2-yl)octahydro-1H-inden-4-ol [[Candida] glabrata, Homo sapiens, Saccharomyces cerevisiae, Yarrowia lipolytica]; (1R,3aR,5S,7aR)-5-(dimethylamino)-3a,7a-dimethyl-1-(6-methylheptan-2-yl)octahydro-1H-inden-4-ol [[Candida] glabrata, Homo sapiens, Saccharomyces cerevisiae, Yarrowia lipolytica]; AY9944 [[Candida] glabrata, Homo sapiens, Saccharomyces cerevisiae, Yarrowia lipolytica]; fenpropimorph [[Candida] glabrata, Homo sapiens, Saccharomyces cerevisiae, Yarrowia lipolytica]; ifenprodil [[Candida] glabrata, Homo sapiens, Saccharomyces cerevisiae, Yarrowia lipolytica]; MDL28815 [[Candida] glabrata, Homo sapiens, Saccharomyces cerevisiae, Yarrowia lipolytica]; tamoxifen [[Candida] glabrata, Homo sapiens, Saccharomyces cerevisiae, Yarrowia lipolytica]; Trifluoperazine [[Candida] glabrata, Homo sapiens, Saccharomyces cerevisiae, Yarrowia lipolytica]; trifluperidol [[Candida] glabrata, Homo sapiens, Saccharomyces cerevisiae, Yarrowia lipolytica]; U18666A [[Candida] glabrata, Homo sapiens, Saccharomyces cerevisiae, Yarrowia lipolytica]
Names used: DELTA8,7-sterol isomerase [Homo sapiens, Saccharomyces cerevisiae, Yarrowia lipolytica, [Candida] glabrata]; EBP [Homo sapiens, Saccharomyces cerevisiae, Yarrowia lipolytica, [Candida] glabrata]; emopamil-binding protein [Homo sapiens, Saccharomyces cerevisiae, Yarrowia lipolytica, [Candida] glabrata]